Decanoyl-ACP (cpd11474) in ModelSEED biochemistry

formula C21H40N2O8PRS, charge -2, mass 511.0; SMILES *[NH2+][C@@H](COP(=O)([O-])OCC(C)(C)[C@@H](O)C(=O)NCCC(=O)NCCSC(=O)CCCCCCCCC)C(*)=O

Synonyms: Decanoyl-ACP (n-C10:0ACP); Decanoyl-ACPs; Decanoyl-HmqF-Proteins; Decanoyl-[acp]; Decanoyl-[acyl-carrier protein]; O-(S-decanoylpantetheine-4'-phosphoryl)-L-serine residue; O-(S-decanoylpantetheine-4'-phosphoryl)-L-serine(1-) residue; a decanoyl-HmqF protein

KEGG C05755; MetaCyc Decanoyl-ACPs, Decanoyl-HmqF-Proteins; ChEBI 78468; BiGG dcaACP

Formed in:
- ATP + Decanoate + ACP <=> PPi + AMP + Decanoyl-ACP (rxn08021, EC 6.2.1.20)
- 2 NADPH + 2 H+ + Octanoyl-ACP + Malonyl-acyl-carrierprotein- <=> H2O + 2 NADP + CO2 + Decanoyl-ACP + ACP (rxn09442)
- Decanoyl-ACP [inside] <=> Decanoyl-ACP [outside] (rxn13156)
- ACP + decanoyl-AMP <=> AMP + H+ + Decanoyl-ACP (rxn55768)
Consumed in:
- NAD + Decanoyl-ACP <=> NADH + 2 H+ + (2E)-Decenoyl-[acp] (rxn05327, EC 1.3.1.9, 2.3.1.86)
- Decanoyl-ACP + Malonyl-acyl-carrierprotein- <=> CO2 + 3-oxododecanoyl-acp + ACP (rxn05348, EC 2.3.1.179, 2.3.1.180)
- NADP + Decanoyl-ACP <=> NADPH + 2 H+ + (2E)-Decenoyl-[acp] (rxn05356, EC 1.3.1.10, 2.3.1.85)
- H2O + Decanoyl-ACP <=> H+ + Decanoate + ACP (rxn08433, EC 3.1.2.-, 3.1.2.14)
- 2 NADPH + 2 H+ + Decanoyl-ACP + Malonyl-acyl-carrierprotein- <=> H2O + 2 NADP + CO2 + Dodecanoyl-ACP + ACP (rxn09439)
- CoA + Decanoyl-ACP <=> Decanoyl-CoA + ACP (rxn12931)
- NADP + Decanoyl-ACP <=> NADPH + H+ + Trans-D2-decenoyl-ACPs (rxn25643, EC 1.3.1.39)
- H+ + Malonyl-CoA + Decanoyl-ACP <=> CoA + CO2 + 3-oxododecanoyl-acp (rxn25740, EC 2.3.1.41)
- NAD + Decanoyl-ACP <=> NADH + H+ + Trans-D2-decenoyl-ACPs (rxn25747, EC 1.3.1.9)
- FAD + H+ + Decanoyl-ACP <=> FADH2 + 23-dehydro-decanoyl-HmqF-Proteins (rxn46737)
- O2 + Decanoyl-ACP <=> H2O2 + Trans-D2-decenoyl-ACPs (rxn47543)
- S-Adenosyl-L-methionine + 5 H+ + 4 Malonyl-CoA + Decanoyl-ACP + Donor-H2 <=> H2O + 4 CoA + 4 CO2 + S-Adenosyl-homocysteine + ACP + Sulfur-Acceptors + 2,4-dihydroxy-3-methyl-6-(2-oxoundecyl)benzaldehyde (rxn55707)
- 2 O2 + 4 H+ + Decanoyl-ACP + 4 reduced [2Fe-2S]-[ferredoxin] <=> 4 H2O + 4 oxidized [2Fe-2S]-[ferredoxin] + dec-9-ynoyl-[ACP] (rxn55952)
- O2 + 2 H+ + Decanoyl-ACP + 2 reduced [2Fe-2S]-[ferredoxin] <=> 2 H2O + 2 oxidized [2Fe-2S]-[ferredoxin] + dec-9-enoyl-[ACP] (rxn55955)
- O2 + H+ + Decanoyl-ACP + 2 Reduced-ferredoxins <=> 2 H2O + 2 Oxidized-ferredoxins + a dec-9-enoyl-[acyl-carrier protein] (rxn57524)
- 2 O2 + 3 H+ + Decanoyl-ACP + 4 Reduced-ferredoxins <=> 4 H2O + 4 Oxidized-ferredoxins + a dec-9-ynoyl-[acyl-carrier protein] (rxn58335)